Compound: Hexanoyl-CoA
KEGG compound C05270

[Properties]
  Formula: C27H46N7O17P3S
  Exact mass: 865.1884
  Mol weight: 865.68

[Reactions]
  Hexanoyl-CoA + Acetyl-CoA <=> CoA + 3-Oxooctanoyl-CoA (R04747, EC 2.3.1.16)
  Hexanoyl-CoA + FAD <=> trans-Hex-2-enoyl-CoA + FADH2 (R04751, EC 1.3.3.6, 1.3.8.1)
  trans-Hex-2-enoyl-CoA + NADPH + H+ <=> Hexanoyl-CoA + NADP+ (R06985, EC 1.3.1.38, 1.3.1.8)
  p-Coumaroyl-CoA + Malonyl-CoA + Hexanoyl-CoA + H2O <=> 1-(4-Hydroxyphenyl)-1-decene-3,5-dione + 3 CoA + 2 CO2 (R08796)
  Feruloyl-CoA + Malonyl-CoA + Hexanoyl-CoA + H2O <=> 1-Dehydro-[6]-gingerdione + 3 CoA + 2 CO2 (R08797)
  3 Malonyl-CoA + Hexanoyl-CoA <=> 3 CoA + 3,5,7-Trioxododecanoyl-CoA + 3 CO2 (R10171, EC 2.3.1.206)

[Pathways]
  Fatty acid elongation (map00062)
  Fatty acid degradation (map00071)
  Metabolic pathways (map01100)
  Fatty acid metabolism (map01212)

[Modules]
  Fatty acid elongation in mitochondria (M00085)
  beta-Oxidation (M00087)

[Classification]
  Lipids > FA  Fatty acyls > FA07 Fatty esters > FA0705 Fatty acyl CoAs

[Cross-references]
  PubChem: 7657
  ChEBI: 27540
  LIPIDMAPS: LMFA07050328
  PDB-CCD: HXC[PDBj]
  J-GLOBAL: J358.059H
